Text mining of the figure suggests these Homo sapiens genes: ABL1, ACE, ADAM17, AKT1, APAF1, AR, BCL2L1, CASP1, CASP3, CAT, CBR1, CCL5, CDC42, CDK2, CDK6, CTSB, CTSD, CTSK, CTSL, EGFR, ERBB4, ESR1, ESR2, F2, FGF1, FGFR1, FGFR2, GSK3B, GSR, GSTO1, GSTP1, HMOX1, HSP90AA1, HSPA8, IGF1R, IL2, INSR, JAK3, KDR, LCN2, MMP1, MMP2, MMP3, MMP9, NOS2, NOS3, PARP1, PLAU, PPARA, PPARG, PTPN11, RAB5A, RAC1, RARA, RHEB, RHOA, S100A9, SELE, SOD2, SRC, STAT1, TGFB2, VDR, XIAP

Caption: Targets-pathways network. Targets are represented by circle nodes and the related pathways are represented by Vshapes. The larger the V-shape is, the greater the degree is. EGFR = the epidermal growth factor receptor, MAPK1 = Mitogen-Activated Protein Kinase 1.
Paper: Exploring the mechanism of Semen Strychni in treating amyotrophic lateral sclerosis based on network pharmacology. Xiaohui Tang, et al. Medicine (Baltimore). 2023 Sep 08;102(36):e35101. PMC10489316, F10
Pathway figure: Targets-pathways network
